Ortholog: kallikrein 14
KEGG ortholog K09622
Symbol: KLK14
EC: 3.4.21.-

Functional classification:
* KEGG Orthology (KO) > Brite Hierarchies > Protein families: metabolism > Peptidases and inhibitors
* Peptidases and inhibitors > Serine peptidases > Family S1: chymotrypsin family

Genes in model organisms:
* Homo sapiens (human): KLK14
* Mus musculus (house mouse): Klk14
* Rattus norvegicus (rat): Klk14

References:
* Emami N et al. Major role of human KLK14 in seminal clot liquefaction. J Biol Chem 283:19561-9 (2008) doi:10.1074/jbc.M801194200
